CWF19L2: innate immunity interactions
Curated in InnateDB. Organism: Homo sapiens.

- APP interacts with CWF19L2 (physical association). protein array, PMID 21832049